Level of organisation: Tissue
Component: process acute inflammatory response (GO:0002526), action increased
Upstream events: Tissue resident cell activation; Increase, Cell injury/death; Increased activation, Nuclear factor kappa B (NF-kB); Increase, Oxidative Stress
Downstream events: Increase, Cell injury/death; Increase, Hepatic stellate cell activation; Leukocyte recruitment/activation; Increase in reactive oxygen and nitrogen species (RONS); Increase, Cell Proliferation (Epithelial Cells); N/A, Breast Cancer; Increase, Endothelial Dysfunction
Taxa (evidence): human, Vertebrates
Life stages: All life stages
Sex: Unspecific

Name: Increased Pro-inflammatory mediators
Key event 1493, AOP-Wiki

Part of:
- Binding of electrophilic chemicals to SH(thiol)-group of proteins and /or to seleno-proteins involved in protection against oxidative stress during brain development leads to impairment of learning and memory (AOP 17, as key event)
- Protein Alkylation leading to Liver Fibrosis (AOP 38, as key event)
- Endocytic lysosomal uptake leading to liver fibrosis (AOP 144, as key event)
- Increased DNA damage leading to increased risk of breast cancer (AOP 293, as key event)
- Increased reactive oxygen and nitrogen species (RONS) leading to increased risk of breast cancer (AOP 294, as key event)
- Dysregulated prolonged Toll Like Receptor 9 (TLR9) activation leading to Multi Organ Failure involving Acute Respiratory Distress Syndrome (ARDS) (AOP 377, as key event)
- Deposition of Energy by Ionizing Radiation leading to Acute Myeloid Leukemia (AOP 432, as key event)
- Deposition of energy leads to abnormal vascular remodeling (AOP 470, as key event)

How it works:
Inflammatory mediators are soluble, diffusible molecules that act locally at the site of tissue damage and infection, and at more distant sites. They can be divided into exogenous and endogenous mediators.
Exogenous mediators of inflammation are bacterial products or toxins like endotoxin or lipopolysaccharides (LPS). Endogenous mediators of inflammation are produced from within the (innate and adaptive) immune system itself, as well as other systems. They can be derived from molecules that are normally present in the plasma in an inactive form, such as peptide fragments of some components of complement, coagulation, and kinin systems. Or they can be released at the site of injury by a number of cell types that either contain them as preformed molecules within storage granules, e.g. histamine, or which can rapidly switch on the machinery required to synthesize the mediators.
This event occurs equally in various tissues and does not require tissue-specific descriptions. Nevertheless, there are some specificities such as the release of glutamate by brain reactive glial cells (Brown & Bal-Price, 2003; Vesce et al., 2007). The differences may rather reside in the type of insult favouring the increased expression and/or release of a specific class of inflammatory mediators, as well the time after the insult reflecting different stages of the inflammatory process. For these reasons, the analyses of the changes of a battery of inflammatory mediators rather than of a single one is a more adequate measurement of this KE
Table1: A non-exhaustive list of examples for pro-inflammatory mediators.
Classes of inflammatory mediators | Examples
Pro-inflammatory cytokines | TNF-a, Interleukins (IL-1, IL-6, IL-8), Interferons (IFN-g), chemokines (CXCL, CCL, GRO-α, MCP-1), GM-CSF
Prostaglandins | PGE2
Bradykinin |
Vasoactive amines | histamine, serotonin
Reactive oxygen species (ROS) | O2-, H2O2
Reactive nitrogen species (RNS) | NO, iNOS
The increased production of pro-inflammatory mediators can have negative consequences on the parenchymal cells leading even to cell death, as described for TNF-a or peroxynitrite on neurons (Chao et al, 1995; Brown and Bal-Price, 2003). Along with TNF-α, IL-1β and IL-6 have been shown to exhibit negative consequences on neurogenesis and neuronal precursor cell proliferation when overexpressed. IFN-γ is also associated with neuronal damage, although it is not as extensively studied compared to TNF-α, IL-1β and IL-6. In addition, via a feedback loop, they can act on the reactive resident cells thus maintaining or exacerbating their reactive state; and by modifying elements of their signalling pathways, they can favour the M1 phenotypic polarization and the chronicity of the inflammatory process (Taetzsch et al., 2015).
Basically, this event occurs equally in various tissues and does not require tissue-specific descriptions. Nevertheless, there are some specificities such as the release of glutamate by brain reactive glial cells (Brown and Bal-Price, 2003; Vesce et al., 2007). The differences may rather reside in the type of insult favouring the increased expression and/or release of a specific class of inflammatory mediators, as well the time after the insult reflecting different stages of the inflammatory process. For these reasons, the analyses of the changes of a battery of inflammatory mediators rather than of a single one is a more adequate measurement of this KE.
Regulatory examples using the KE
CD54 and CD 86 as well as IL-8 expression is used to assess skin sensitization potential (OECD TG 442E). IL-2 expression is used to assess immunotoxicity (and will become an OECD test guideline); for the latter see also doi: 10.1007/s00204-018-2199-7.
LIVER:
When activated, resident macrophages (Kupffer cells) release inflammatory mediators including cytokines, chemokines, lysosomal, and proteolytic enzymes and are a main source of TGF-β1 - the most potent pro-fibrogenic cytokine. Following the role of TGF-β is described in more detail.
Transforming growth factor β (TGF-β) is a pleiotropic cytokine with potent regulatory and inflammatory activity [Sanjabi et al., 2009; Li and Flavell, 2008a;2008b]. The multi-faceted effects of TGF-β on numerous immune functions are cellular and environmental context dependent [Li et al., 2006]. TGF-β binds to TGF-β receptor II (TGF-βRII) triggering the kinase activity of the cytoplasmic domain that in turn activates TGF-βRI. The activated receptor complex leads to nuclear translocation of Smad molecules, and transcription of target genes [Li et al., 2006a]. The role of TGF-β as an immune modulator of T cell activity is best exemplified by the similarities between TGF-β1 knockout and T cell specific TGF-β receptor II knockout mice [Li et al., 2006b; Marie et al., 2006;Shull et al., 1992]. The animals in both of these models develop severe multi-organ autoimmunity and succumb to death within a few weeks after birth [Li et al., 2006b; Marie et al., 2006; Shull et al., 1992]. In addition, in mice where TGF-β signaling is blocked specifically in T cells, the development of natural killer T (NKT) cells, natural regulatory T (nTreg) cells, and CD8+ T cells was shown to be dependent on TGF-β signaling in the thymus [Li et al., 2006b; Marie et al., 2006].
TGF-β plays a major role under inflammatory conditions. TGF-β in the presence of IL-6 drives the differentiation of T helper 17 (Th17) cells, which can promote further inflammation and augment autoimmune conditions [Korn et al., 2009]. TGF-β orchestrates the differentiation of both Treg and Th17 cells in a concentration-dependent manner [Korn et al., 2008]. In addition, TGF-β in combination with IL-4, promotes the differentiation of IL-9- and IL-10-producing T cells, which lack suppressive function and also promote tissue inflammation [Dardalhon et al., 2008; Veldhoen et al., 2008]. The biological effects of TGF-β under inflammatory conditions on effector and memory CD8+ T cells are much less understood. In a recent study, it was shown that TGF-β has a drastically opposing role on naïve compared to antigen-experienced/memory CD8+ T cells [Filippi et al., 2008]. When cultured in vitro, TGF-β suppressed naïve CD8+ T cell activation and IFN-γ production, whereas TGF-β enhanced survival of memory CD8+ T cells and increased the production of IL-17 and IFN-γ [Filippi et al., 2008]. TGF-β also plays an important role in suppressing the cells of the innate immune system.
The transforming growth factor beta (TGF-β) family of cytokines are ubiquitous, multifunctional, and essential to survival. They play important roles in growth and development, inflammation and repair, and host immunity. The mammalian TGF-β isoforms (TGF-β1, β2 and β3) are secreted as latent precursors and have multiple cell surface receptors of which at least two mediate signal transduction. Autocrine and paracrine effects of TGF-βs can be modified by extracellular matrix, neighbouring cells and other cytokines. The vital role of the TGF-β family is illustrated by the fact that approximately 50% of TGF-1 gene knockout mice die in utero and the remainder succumb to uncontrolled inflammation after birth. The role of TGF-β in homeostatic and pathogenic processes suggests numerous applications in the diagnosis and treatment of various diseases characterised by inflammation and fibrosis. [Clark and Coker, 1998; Santibañez et al., 2011; Pohlers et al., 2009] Abnormal TGF-β regulation and function are implicated in a growing number of fibrotic and inflammatory pathologies, including pulmonary fibrosis, liver cirrhosis, glomerulonephritis and diabetic nephropathy, congestive heart failure, rheumatoid arthritis, Marfan syndrome, hypertrophic scars, systemic sclerosis, myocarditis, and Crohn’s disease. [Gordon and Globe,2008] TGF-β1 is a polypeptide member of the TGF-β superfamily of cytokines. TGF-β is synthesized as a non-active pro-form, forms a complex with two latent associated proteins latency-associated protein (LAP) and latent TGF- β binding protein (LTBP) and undergoes protolithic cleavage by the endopeptidase furin to generate the mature TGF-β dimer. Among the TGF-βs, six distinct isoforms have been discovered although only the TGF-β1, TGF-β2 and TGF-β3 isoforms are expressed in mammals, and their human genes are located on chromosomes 19q13, 1q41 and 14q24, respectively. Out of the three TGF-β isoforms (β1, β2 and β3) only TGF-β1 was linked to fibrogenesis and is the most potent fibrogenic factor for hepatic stellate cells. [Roberts, 1998; Govinden and Bhoola, 2003]. During fibrogenesis, tissue and blood levels of active TGF-β are elevated and overexpression of TGF-β1 in transgenic mice can induce fibrosis. Additionally, experimental fibrosis can be inhibited by anti-TGF-β treatments with neutralizing antibodies or soluble TGF-β receptors [Qi et al.; 1999; Shek and Benyon , 2004; De Gouville et al., 2005; Chen et al., 2009]. TGF-β1 induces its own mRNA to sustain high levels in local sites of injury. The effects of TGF-β1 are classically mediated by intracellular signalling via Smad proteins. Smads 2 and 3 are stimulatory whereas Smad 7 is inhibitory. [Parsons et al., 2013; Friedman, 2008; Kubiczkova et al., 2012] Smad1/5/8, MAP kinase (mitogen-activated protein) and PI3 kinase are further signalling pathways in different cell types for TGF-β1 effects.
TGF-β is found in all tissues, but is particularly abundant in bone, lung, kidney and placental tissue. TGF-β is produced by many, but not all parenchymal cell types, and is also produced or released by infiltrating cells such as lymphocytes, monocytes/macrophages, and platelets. Following wounding or inflammation, all these cells are potential sources of TGF-β. In general, the release and activation of TGF-β stimulates the production of various extracellular matrix proteins and inhibits the degradation of these matrix proteins [Branton and Kopp, 1999]. TGF-β 1 is produced by every leukocyte lineage, including lymphocytes, macrophages, and dendritic cells, and its expression serves in both autocrine and paracrine modes to control the differentiation, proliferation, and state of activation of these immune cells. [Letterio and Roberts; 1998]
In the liver TGF-β1 is released by activated Kupffer cells, liver sinusoidal endothelial cells, and platelets; in the further course of events also activated hepatic stellate cells express TGF-β1. Hepatocytes do not produce TGF-β1 but are implicated in intracellular activation of latent TGF-β1. [Roth et al., 1998; Kisseleva and Brenner, 2007; Kisseleva and Brenner, 2008; Poli, 2000; Liu et al., 2006]
TGF-β1 is the most established mediator and regulator of epithelial-mesenchymal-transition (EMT) which further contributes to the production of extracellular matrix. It has been shown that TGF-β1 mediates EMT by inducing snail-1 transcription factor and tyrosine phosphorylation of Smad2/3 with subsequent recruitment of Smad4. [Kolios et al., 2006; Bataller and Brenner, 2005; Guo and Friedman,2007; Brenner,2009; Kaimori et al., 2007; Gressner et al., 2002; Kershenobich Stalnikowitz and Weisssbrod, 2003; Li et al., 2008; Matsuoka and Tsukamoto, 1990; Kisseleva and Brenner, 2008; Poli, 200; Parsons et al., 2007; Friedman 2008; Liu et al., 2006]
TGF-β1 induces apoptosis and angiogenesis in vitro and in vivo through the activation of vascular endothelial growth factor (VEGF) High levels of VEGF and TGF-β1 are present in many tumors. Crosstalk between the signalling pathways activated by these growth factors controls endothelial cell apoptosis and angiogenesis. [Clark and Coker; 1998]

How it is measured or detected:
Listed below are common methods for detecting the KE, however there may be other comparable methods that are not listed.
Assay | Reference | Description | OECD Approved Assay
RT-qPCR Q-PCR | (Veremeyko et al., 2012; Alwine et al, 1977; Forlenza et al., 2012) | Measures mRNA expression of cytokines, chemokines and inflammatory markers | No
Immunoblotting (western blotting) | (Lee et al., 2008) | Uses antibodies specific to proteins of interest, can used to detect presence of pro-inflammatory mediators in samples of cell or tissue lysate | No
Whole blood stimulation assay | (Thurm & Halsey, 2005) | Detects inflammatory cytokines in blood | No
Imaging tests | (Rollins & Miskolci, 2014) | A qualitative technique using a cytokine specific antibodies and fluorophores can be used to visualize expression patterns, subcellular location of the target and protein-protein interactions. Common examples include double immunofluorescence confocal microscopy or other molecular imaging modalities. | No
Flow-cytometry | (Karanikas et al., 2000) | Detects the intracellular cytokines with stimulation. | No
Immunoassays (ex. enzyme-linked immunosorbent assay (ELISA), enzyme-linked immunospot (ELISpot), radioimmunoassay) | (Amsen et al., 2009; Engvall & Perlmann, 1972; Ji & Forsthuber, 2016; Goldsmith, 1975) | Plate based assay technique using antibodies to detect presence of a protein in a liquid sample. Can be used to identify presence of an inflammatory cytokine of interest especially when in low concentrations. | No
Inflammatory cytokine arrays | (Amsen et al., 2009) | Similar to the ELISA, except using a membrane-based rather than plate-based approach. Can be used to measure multiple cytokine targets concurrently. | No
Immunohistochemistry (IHC) | (Amsen et al., 2009; Coons et al., 1942) | Immobilized tissue or cell cultures are stained using antibodies for specificity of ligands of interest. Versions of the assays can be used to visualize localization of inflammatory cytokines. | No
Olink | (Wang et al., 2022); | Highly specific and sensitive proximity extension assay technology which uses an inflammation panel to categorize pro-inflammatory markers. | No

Taxonomic applicability:
Taxonomic applicability: The inflammatory response and increase of the pro-inflammatory mediators has been observed across species from simple invertebrates such as Daphnia to higher order vertebrates (Weavers & Martin, 2020).
Life stage applicability: This key event is not life stage specific (Kalm et al., 2013; Veeraraghan et al., 2011; Hladik & Tapio, 2016).
Sex applicability: Most studies conducted were on male models, although sex-dependent differences in pro-inflammatory markers have been previously reported (Cekanaviciute et al., 2018; Parihar et al., 2020).
Evidence for perturbation by a prototypic stressor: There is evidence of the increase of pro-inflammatory mediators following perturbation from a variety of stressors including exposure to ionizing radiation. (Abdel-Magied et al., 2019; Cho et al., 2017; Gaber et al., 2003; Ismail et al., 2016; Kim et al. 2002; Lee et al., 2010; Parihar et al., 2018)

References:
Abdel-Magied, N., S. M., Shedid and Ahmed, A. G. (2019), “Mitigating effect of biotin against irradiation-induced cerebral cortical and hippocampal damage in the rat brain tissue”, Environmental Science and Pollution Research, Vol. 26/13, Springer, London, https://doi.org/10.1007/S11356-019-04806-X.
Alwine, J. C., D. J. Kemp and G. R. Stark (1977), “Method for detection of specific RNAs in agarose gels by transfer to diazobenzyloxymethyl- paper and hybridization with DNA probes”, Proceedings of the National Academy of Sciences of the United States of America, Vol. 74/12, United States National Academy of Sciences, Washington, D.C., https://doi.org/10.1073/pnas.74.12.5350
Amsen, D., de Visser, K. E., and Town, T. (2009), “Approaches to determine expression of inflammatory cytokines”, in Inflammation and Cancer, Humana Press, Totowa, https://doi.org/10.1007/978-1-59745-447-6_5
Cekanaviciute, E., S. Rosi and S. Costes. (2018), "Central Nervous System Responses to Simulated Galactic Cosmic Rays", International Journal of Molecular Sciences, Vol. 19/11, Multidisciplinary Digital Publishing Institute (MDPI) AG, Basel, https://doi.org/10.3390/ijms19113669.
Cho, H. J. et al. (2017), “Role of NADPH Oxidase in Radiation-induced Pro-oxidative and Pro-inflammatory Pathways in Mouse Brain”, International Journal of Radiation Biology, Vol. 93/11, Informa, London, https://doi.org/10.1080/09553002.2017.1377360.
Coons, A. H. et al. (1942), “The Demonstration of Pneumococcal Antigen in Tissues by the Use of Fluorescent Antibody”, The Journal of Immunology, Vol. 45/3, American Association of Immunologists, Minneapolis, pp. 159-169
Engvall, E., and P. Perlmann (1972), “Enzyme-Linked Immunosorbent Assay, Elisa”, The Journal of Immunology, Vol. 109/1, American Association of Immunologists, Minneapolis, pp. 129-135
Fan, L. W. and Y. Pang. (2017), "Dysregulation of neurogenesis by neuroinflammation: Key differences in neurodevelopmental and neurological disorders", Neural Regeneration Research, Vol. 12/3, Wolters Kluwer, Alphen aan den Rijn, https://doi.org/10.4103/1673-5374.202926.
Forlenza, M. et al. (2012), “The use of real-time quantitative PCR for the analysis of cytokine mRNA levels” in Cytokine Protocols, Springer, New York, https://doi.org/10.1007/978-1-61779-439-1_2
Gaber, M. W. et al. (2003), “Differences in ICAM-1 and TNF-alpha expression between large single fraction and fractionated irradiation in mouse brain”, International Journal of Radiation Biology, Vol. 79/5, Informa, London, https://doi.org/10.1080/0955300031000114738.
Goldsmith, S. J. (1975), "Radioimmunoassay: Review of basic principles", Seminars in Nuclear Medicine, Vol. 5/2, https://doi.org/10.1016/S0001-2998(75)80028-6.
Hladik, D. and S. Tapio. (2016), "Effects of ionizing radiation on the mammalian brain", Mutation Research/Reviews in Mutation Research, Vol. 770, Elsevier B. b., Amsterdam, https://doi.org/10.1016/j.mrrev.2016.08.003.
Ismail, A. F. M., A.A.M. Salem and M.M.T. Eassawy (2016), “Modulation of gamma-irradiation and carbon tetrachloride induced oxidative stress in the brain of female rats by flaxseed oil”, Journal of Photochemistry and Photobiology B: Biology, Vol. 161, Elsevier, Amsterdam, https://doi.org/10.1016/J.JPHOTOBIOL.2016.04.031.
Ji, N. and T. G. Forsthuber. (2014), "ELISPOT Techniques" (pp. 63–71), https://doi.org/10.1007/7651_2014_111.
Kalm, M., K. Roughton and K. Blomgren. (2013), "Lipopolysaccharide sensitized male and female juvenile brains to ionizing radiation", Cell Death & Disease, Vol. 4/12, Nature Publishing Group, Berlin, https://doi.org/10.1038/cddis.2013.482.
Karanikas, V. et al. (2000), “Flow cytometric measurement of intracellular cytokines detects immune responses in MUC1 immunotherapy”, Clinical Cancer Research, Vol. 6/3, American Association for Cancer Research, Philadelphia, pp. 829–837
Kim, S. H. et al. (2002), “Expression of TNF-alpha and TGF-beta 1 in the rat brain after a single high-dose irradiation”, Journal of Korean Medical Science, Vol. 17/2, Korean Medical Association, Seoul, https://doi.org/10.3346/JKMS.2002.17.2.242.
Lee, J. W. et al. (2008), “Neuro-inflammation induced by lipopolysaccharide causes cognitive impairment through enhancement of beta-amyloid generation”, Journal of Neuroinflammation, Vol. 5/1, BioMed Central, London, https://doi.org/10.1186/1742-2094-5-37
Lee, W. H. et al. (2010), “Irradiation induces regionally specific alterations in pro-inflammatory environments in rat brain”, International Journal of Radiation Biology, Vol. 86/2, Informa, London, https://doi.org/10.3109/09553000903419346.
Parihar, V. K. et al. (2018), “Persistent nature of alterations in cognition and neuronal circuit excitability after exposure to simulated cosmic radiation in mice”, Experimental Neurology, Vol. 305, Elsevier, Amsterdam, https://doi.org/10.1016/J.EXPNEUROL.2018.03.009.
Parihar, V. K. et al. (2020), "Sex-Specific Cognitive Deficits Following Space Radiation Exposure", Frontiers in Behavioral Neuroscience, Vol. 14, https://doi.org/10.3389/fnbeh.2020.535885.
Rollins, J. and V. Miskolci (2014), “Immunofluorescence and subsequent confocal microscopy of intracellular TNF in human neutrophils” in Cytokines Bioassays, Springer, London, https://doi.org/10.1007/978-1-4939-0928-5_24
Thurm, C. W. and J. F. Halsey (2005), “Measurement of Cytokine Production Using Whole Blood”, in Current Protocols in Immunology, John Wiley & Sons, Inc., Hoboken, https://doi.org/10.1002/0471142735.im0718bs66
Veeraraghavan, J. et al. (2011), "Low-dose γ-radiation-induced oxidative stress response in mouse brain and gut: Regulation by NFκB–MnSOD cross-signaling", Mutation Research/Genetic Toxicology and Environmental Mutagenesis, Vol. 718/1–2, Elsevier, Amsterdam, https://doi.org/10.1016/j.mrgentox.2010.10.006.
Veremeyko, T. et al. (2012), “Detection of microRNAs in microglia by real-time PCR in normal CNS and during neuroinflammation”, Journal of Visualized Experiments: JoVE, Vol. 65, MyJove Corporation, Cambridge, https://doi.org/10.3791/4097
Wang, X. et al. (2022), “Plasma Olink Proteomics Identifies CCL20 as a Novel Predictive and Diagnostic Inflammatory Marker for Preeclampsia”, Journal of proteome research, Vol. 21/12, American Chemical Society, Washington, https://doi.org/10.1021/acs.jproteome.2c00544
Weavers, H. and P. Martin (2020), “The cell biology of inflammation: From common traits to remarkable immunological adaptations”, Journal of Cell Biology, Vol. 219, Rockefeller University Press, New York, https://doi.org/10.1083/jcb.202004003